CAMK2B (Homo sapiens): relations recorded in Comparative Toxicogenomics Database
This database curates links between chemicals and genes. Its gene-to-gene pairs are inferred by rule, often only because both genes are linked to the same chemical, so the cited papers may not show a direct effect.

CAMK2B has its expression controlled by EGF [PMID 34480604]; FGF2 [PMID 34480604]; FGF9 [PMID 34480604]; TGFB1 [PMID 30165855].
CAMK2B has its state changed by CXCL8 [PMID 25435355, 28238931]; HSPA1A [PMID 25435355, 31730894].
CAMK2B is affected by 17beta-estradiol [PMID 30165855]; 4,4'-sulfonyldiphenol [PMID 31601247]; Aflatoxin B2 alpha [PMID 30157460]; Arsenic [PMID 25304211]; CHIR 99021 [PMID 34480604]; Glyphosate [PMID 31874349]; Selenium [PMID 19244175]; Vitamin E [PMID 19244175]; aflatoxin B1 [PMID 22100608, 30157460]; all-trans-retinoic acid [PMID 23724009]; antimycin A [PMID 33512557]; arotinoid acid [PMID 34480604]; azoxystrobin [PMID 33512557]; benzo[a]pyrene [PMID 25435355, 27901495, 30157460]; benzo[e]pyrene [PMID 30157460]; butan-1-ol [PMID 29432896]; cannabidiol [PMID 28025562, 33019509]; cannabinoid [PMID 17205118]; cocaine [PMID 17205118]; cortisol [PMID 34480604]; cyfluthrin [PMID 32028016]; cypermethrin [PMID 32028016]; deguelin [PMID 33512557]; dioxygen [PMID 26516004]; doxorubicin [PMID 29803840].
CAMK2B is affected by endosulfan [PMID 26615145]; ethanol [PMID 29432896]; iron dichloride [PMID 35984750]; ivermectin [PMID 32959892]; lead(0) [PMID 28903495]; methapyrilene [PMID 30157460]; ouabain [PMID 31436044]; phencyclidine [PMID 17205118]; picoxystrobin [PMID 33512557]; progesterone [PMID 21540246]; pyrimidifen [PMID 33512557]; quercitrin [PMID 25193878]; rotenone [PMID 33512557]; sodium arsenite [PMID 34032870]; sunitinib [PMID 31533062]; testosterone [PMID 33359661]; thifluzamide [PMID 33512557]; urethane [PMID 28818685]; valproic acid [PMID 29154799].